MNXR99804: Beta-N-acetylglucosaminylglycopeptide beta-1,4-galactosyltransferase, Golgi

Reaction: UDP (MNXM1102128) + Keratan sulfate I biosynthesis, precursor 21 (MNXM11958) = UDP-alpha-D-galactose (MNXM1104754) + Keratan sulfate I biosynthesis, precursor 20 (MNXM11957)
Not balanced or not checked.
Compounds:
- UDP (MNXM1102128; chebi:58223), C9H11N2O12P2, charge -3, SMILES O=C1C=CN([C@@H]2O[C@H](COP(=O)([O-])OP(=O)([O-])[O-])[C@@H](O)[C@H]2O)C(=O)N1
- Keratan sulfate I biosynthesis, precursor 21 (MNXM11958; biggM:ksi_pre21)
- UDP-alpha-D-galactose (MNXM1104754; chebi:66914), C15H22N2O17P2, charge -2, SMILES O=C1C=CN([C@@H]2O[C@H](COP(=O)([O-])OP(=O)([O-])O[C@H]3O[C@H](CO)[C@H](O)[C@H](O)[C@H]3O)[C@@H](O)[C@H]2O)C(=O)N1
- Keratan sulfate I biosynthesis, precursor 20 (MNXM11957; biggM:ksi_pre20)

The same reaction in each source database:
- BiGG G14T12g (Beta-N-acetylglucosaminylglycopeptide beta-1,4-galactosyltransferase, Golgi): H+ + Keratan sulfate I biosynthesis, precursor 21 + UDP C9H11N2O12P2 = UDPgalactose + Keratan sulfate I biosynthesis, precursor 20
